Transport systems of one family in the Transporter Classification Database (Putative transport proteins).

The putative zinc uptake permease, YciABC (Gaballa et al., 2002).
  Example: YciABC of Bacillus subtilis YciA (P94398) YciB (P94399) YciC (P94400) [Bacteria]
  Substrates: zinc(2+)
  Proteins: yciB (C0SP99) - Putative L,D-transpeptidase YciB - Bacillus subtilis (strain 168) - 1 TMS - Cell membrane / Lipid-anchor; folE2 (P94398) - GTP cyclohydrolase FolE2 - Bacillus subtilis (strain 168); yciC (P94400) - Zinc chaperone YciC - Bacillus subtilis (strain 168)
  PMIDs: 8969502, 9384377, 19383706, 12426338, 17032654, 9811636, 18344368

Together, these records describe The Putative Tripartite Zn2+ Transporter (TZT) Family (TC 9.B.10).